Curated chemical-gene interactions, Comparative Toxicogenomics Database
Organism: Gallus gallus

Interactions in context:
- the compound affects the reaction [Viral Vaccines affects the expression of IFNG mRNA] (PMID 17888472)

Compound: chromium tripicolinate (MeSH C079689)
